Gas_Exch_0 (Physiome JSim model)

MODEL NUMBER: 0144 MODEL NAME: Gas_Exch SHORT DESCRIPTION: Recirculation of O2 and CO2 between a 2-compartment lung and 2-compartment body. FIGURE:
Inhaled O2 Exhaled CO2 | | PSalv | | GCair o-----------------------------o | Lung ISF | | | | V V | | | | | | | | V12 PS1O | | PS1C | o-----------------------------o | Lung CAP | | | | V V | F o------>| |------>o | | | | | | V11 | | | o-----------------------------o | | | | | | | | | | o-----------------------------o | | | Tissue CAP | | | | | | o<------| |<------o F | | | | | V21 PS2O | | PS2C | o-----------------------------o | Tissue | | | | V V | | | | O2 Consumed | | V22 CO2 Produced | o-----------------------------o
DETAILED DESCRIPTION: This oversimplified whole body model captures the uptake of O2 in the lung, delivery to tissue, intratissue consumption and CO2 production with return of CO2 to the lung where it is lost into the expired air. This lung/body exchange of O2 and CO2, while ridiculously simple, allows one to explore the values for flows, PSs and Volumes, for metabolic rates, and alveolar exchange that give rise to the values in a normally ambient human. The alveolar exchanges are passiveand the tissue consumption is first order Michaelis-Menten. The ratio of CO2 produced to O2 used in the Respiratory Quotient, RQ. Concentrations of O2 and CO2 in the blood are expressed in the equivalent partial pressures assuming a Henry's Law type of form (concO2 = alphaO2 * pO2) for conversion of partial pressures of O2 and CO2 to the concentrations bound and dissolved in the blood, tissue and lung interstitial fluid (isf).
SHORTCOMINGS/GENERAL COMMENTS: - Specific inadequacies or next level steps
KEY WORDS: Alveolar gas exchange, whole body metabolism, respiratory quotient, oxygen, carbon dioxide, cardiac output, plasma oxygen levels, plasma carbon dioxide, no buffering, no hemoglobin, gas solubilites in blood, air-blood gas exchange
REFERENCES:
REVISION HISTORY: Original Author : BCarlson Date: Jul/12/07 Revised by: BEJ Date:29jun11 : Update comment format


Rules and equations
- d(O21)/dt = F / V21 * (O11 - O21) + PS2O / V21 * (O22 - O21)
- d(O22)/dt = PS2O / V22 * (O21 - O22) - Vcytox / ((Kcytox + O22) * V22) * O22
- d(C11)/dt = F / V11 * (C21 - C11) + PS1C / V11 * (C12 - C11)
- d(C12)/dt = PS1C / V12 * (C11 - C12) - GCair * C12 / V12
- d(C21)/dt = F / V21 * (C11 - C21) + PS2C / V21 * (C22 - C21)
- d(C22)/dt = PS2C / V22 * (C21 - C22) + RQ * Vcytox / ((Kcytox + O22) * V22) * O22
- d(O11)/dt = F / V11 * (O21 - O11) + PS1O / V11 * (O12 - O11)
- d(O12)/dt = PS1O / V12 * (O11 - O12) + PSalv / V12 * (Cin - O12)

Parameters
O22 = 0 mmHg; O21 = 0 mmHg; Vcytox = 1 mmHg*ml/s; PS2O = 0.2 ml/s; V22 = 10 ml; V21 = 10 ml; PS2C = 1 ml/s; F = 1 ml/s; O12 = 100 mmHg; O11 = 0 mmHg; GCair = 0 ml/s; Kcytox = 0.5 mmHg
RQ = 1; C22 = 60 mmHg; PS1O = 0.2 ml/s; C21 = 0 mmHg; PSalv = 0.2 ml/s; V12 = 10 ml; V11 = 10 ml; PS1C = 1 ml/s; C12 = 0 mmHg; C11 = 0 mmHg; Cin mmHg